6-Deoxydihydrokalafungin + Oxygen <=> Dihydrokalafungin + H2O
KEGG reaction R06696

Equation
6-Deoxydihydrokalafungin + Oxygen <=> Dihydrokalafungin + H2O

Compounds
* H2O (C00001, H2O)
* Oxygen (C00007, O2)
* 6-Deoxydihydrokalafungin (C12435, C16H16O5)
* Dihydrokalafungin (C12436, C16H14O6)

Substrate-product pairs
* 6-Deoxydihydrokalafungin / Dihydrokalafungin (RC01675)

Pathways
* Biosynthesis of type II polyketide products (map01057)
* Metabolic pathways (map01100)
* Biosynthesis of secondary metabolites (map01110)

Modules
* Dihydrokalafungin biosynthesis, octaketide => dihydrokalafungin (M00779)

Orthologs
* C-6 monooxygenase (actVA6, K14632)

Comment
* cofactor-independent monooxygenase, actVA-orf6
